# serine/threonine kinase 19
KEGG ortholog K08880
Symbol: STK19
EC: 2.7.11.1

[Functional classification]
- KEGG Orthology (KO) > Brite Hierarchies > Protein families: metabolism > Protein kinases
- Enzymes > 2. Transferases > 2.7  Transferring phosphorus-containing groups > 2.7.11  Protein-serine/threonine kinases > 2.7.11.1  non-specific serine/threonine protein kinase
- Protein kinases > Serine/threonine kinases: Other > G11 family

[Genes in model organisms]
- Homo sapiens (human): WHR1
- Mus musculus (house mouse): Whr1
- Arabidopsis thaliana (thale cress): AT2G20495
- Rattus norvegicus (rat): Whr1
- Danio rerio (zebrafish): 137487187, whr1
- Oryza sativa japonica (Japanese rice): 4343157

[References]
- Gomez-Escobar N et al. The G11 gene located in the major histocompatibility complex encodes a novel nuclear serine/threonine protein kinase. J Biol Chem 273:30954-60 (1998) PMID:9812991
